Possible Homo sapiens genes, matched automatically to the figure's text: IGF1, MTOR, C5, ACY1, C3

Caption: In the physiological context of overnutrition and low IGF-1 levels, as found in our obese subjects, circulating branched-chain amino acids (BCAA) rise, leading to increased flux of these amino acids through their catabolic pathways. We detected changes in several of the intermediary metabolites of the BCAA catabolic pathway in obese subjects, as indicated by the symbol *. A consequence of increased BCAA levels is the activation of the mTOR/S6K1 kinase pathway and phosphorylation of IRS-1 on multiple serines, contributing to insulin resistance. In addition, increased BCAA catabolic flux may contribute to increased gluconeogenesis and glucose intolerance via glutamate transamination to alanine.
Paper: A Branched-Chain Amino Acid-Related Metabolic Signature that Differentiates Obese and Lean Humans and Contributes to Insulin Resistance. Christopher B Newgard, et al. Cell Metab. ;9(4):311-326. PMC3640280, F5
Pathway figure: A Branched-Chain Amino Acid-Related Metabolic Signature that Differentiates Obese and Lean Humans and Contributes to Insulin Resistance
